A KEGG ortholog group

This ortholog is DeoR family transcriptional regulator, carbon catabolite repression regulator.
KEGG ortholog K22103
Symbol: glcR

[Genes in model organisms]
* Bacillus subtilis subsp. subtilis 168: glcR
